Organism: Yersinia pestis KIM
Source: RegPrecise 3
Regulator type: RNA regulatory element
Size: 5 genes in 1 operons
Method: comparative genomics reconstruction; positions are relative to the first gene's start codon

Regulated operons:
- y3644-leuA-leuB-leuC-leuD. Element: AGAAGCTGAAATTTA... at -238 (score 116.5). Genes: y3644: IS and transposon related functions; leuA (y3645): 2-isopropylmalate synthase (EC 2.3.3.13); leuB (y3646): 3-isopropylmalate dehydrogenase (EC 1.1.1.85); leuC (y3647): 3-isopropylmalate dehydratase large subunit (EC 4.2.1.33); leuD (y3648): 3-isopropylmalate dehydratase small subunit (EC 4.2.1.33).

Regulon: Leu_leader regulon
Biological process: Branched-chain amino acid biosynthesis
Regulator family: RF00512
Regulog: Leu_leader - Enterobacteriales
